Cholic Acid
Rodentia, Comparative Toxicogenomics Database, MeSH D019826

Interactions in context:
- Cholic Acid promotes the reaction [Azoxymethane results in increased expression of PTGS2] (PMID 18444174)
